Curated chemical-gene interactions, Comparative Toxicogenomics Database
Organism: Homo sapiens

The compound results in decreased activity of protein:
- STS (PMID 6874424)

Compound: 4-nitrocatechol sulfate (MeSH C021228)
